2-trifluoromethyl-2'-methoxychalone
Mus musculus, Comparative Toxicogenomics Database, MeSH C561055

2-trifluoromethyl-2'-methoxychalone results in increased expression of mRNA:
- Gclm, Nqo1 (PMID 21539383)
